Transport systems of one family in the Transporter Classification Database (Ribosomally synthesized protein/peptide toxins/agonists that target channels and carriers).

APETx1 toxin (a human ether-a-go-go-related gene potassium channel toxin) (Shiomi, 2009)
  Example: APETx1 toxin of Anthopleura elegantissima (P61541) [Sea anemones]
  Protein: P61541 - Kappa-actitoxin-Ael2a - Anthopleura elegantissima (Green aggregating anemone) (Actinia elegantissima) - Secreted
  Structures: 1WQK
  PMIDs: 12815161, 15726634

APETx2 toxin (42 aas) (an acid-sensing sodium channel toxin) (Shiomi, 2009).
  Example: APETx2 toxin of Anthopleura elegantissma (P61542) [Sea anemones]
  Protein: P61542 - Pi-actitoxin-Ael2b - Anthopleura elegantissima (Green aggregating anemone) (Actinia elegantissima) - Secreted
  Structures: 1WXN, 2MUB
  PMIDs: 15044953, 15987885

The hypertensive BdsI (3D structure known) (a Kv3 potassium channel toxins) (Shiomi, 2009).
  Example: BdsI of Anemonia sulcata (P11494) [Sea anemones]
  Protein: P11494 - Delta/kappa-actitoxin-Avd4a - Anemonia sulcata (Mediterranean snakelocks sea anemone) - Secreted
  Structures: 1BDS, 2BDS
  PMIDs: 9506974, 2566325, 2566326

The BcIV toxin (a sodium channel toxin) (Shiomi, 2009).
  Example: BcIV toxin of Bunodosoma caissarum (P84919) [Sea anemones]
  Protein: P84919 - U-actitoxin-Bcs2a - Bunodosoma caissarum (Sea anemone) - Secreted
  PMIDs: 17015047

Together, these records describe The Sea Anemone Peptide Toxin (APETx) Family (TC 8.B.11).